Kinetic measurements of one enzymatic reaction
Leptothrix cholodnii: 2-hydroxymuconate tautomerase (EC 5.3.2.6), Lcho_3339 (B1Y2E4).
  - forward direction; recombinant; pH 7.3, 24 °C; kcat/Km((2E,4Z)-5-Chloro-2-hydroxypenta-2,4-dienoic acid) 2.6e+04 ± 7000 M^-1 s^-1, concentration((2E,4Z)-5-Chloro-2-hydroxypenta-2,4-dienoic acid) 4e-05 to 0.0006 M, Km((2E,4Z)-5-Chloro-2-hydroxypenta-2,4-dienoic acid) 0.0014 ± 0.0003 M, concentration(unknown compound) 5e-07 M, kcat 36 ± 6 s^-1
Pseudomonas putida: 2-hydroxymuconate tautomerase (EC 5.3.2.6), xylH (Q01468).
  - forward direction; recombinant; pH 7.3, 24 °C; Km((2E,4Z)-5-Chloro-2-hydroxypenta-2,4-dienoic acid) 0.00073 ± 8.7e-05 M, kcat 320 ± 25 s^-1, kcat/Km((2E,4Z)-5-Chloro-2-hydroxypenta-2,4-dienoic acid) 4.4e+05 ± 6e+04 M^-1 s^-1, concentration((2E,4Z)-5-Chloro-2-hydroxypenta-2,4-dienoic acid) 4e-05 to 0.0006 M, concentration(unknown compound) 6.6e-08 M

Reaction: (2E,4Z)-5-Chloro-2-hydroxypenta-2,4-dienoic acid <-> 5-Chloro-2-oxo-4-pentenoate (SABIO-RK)